CX3CL1 (chemokine (C-X3-C motif) ligand 1)
Signalling relations curated in SPIKE. Organism: Homo sapiens.

Upstream: TP53 activates (+) CX3CL1 by transcription regulation. Automated transfer [Riley 2008, PMID 18431400]
Interacts with: CX3CR1 (IP) [PMID 16189514]